Target: ACSS2
Organism: Homo sapiens
Identifier: Q9NR19
Protein name: Acetyl-coenzyme A synthetase, cytoplasmic

Regulation collected from pathway and interaction resources:
- PRKAA1 (5'-AMP-activated protein kinase catalytic subunit alpha-1) activates ACSS2 [PhosphoSite, SIGNOR, Sparser; PMID 28552616, 28820290, 31750240]
- PRKAA1+PRKAA2+PRKAB1+PRKAB2+PRKAG1+PRKAG2+PRKAG3 complex activates ACSS2 [SIGNOR; PMID 28820290]
- SIRT1 (NAD-dependent protein deacetylase sirtuin-1) activates ACSS2 [ACSN, Wang; PMID 16790548]
- Signalling regulators without a cited paper, each activates ACSS2: SIRT3 [Wang]
- AR (Androgen receptor) regulates transcription of ACSS2 [HTRIdb; PMID 20610535]
- SP1 (Transcription factor Sp1) induces transcription of ACSS2 [ENCODE-proximal, TFactS; PMID 11435428]
- SP3 (Transcription factor Sp3) induces transcription of ACSS2 [TFactS; PMID 11435428]
- SREBF1 (Sterol regulatory element-binding protein 1) induces transcription of ACSS2 [ENCODE-proximal, ReMap, TFactS, DoRothEA confidence D; PMID 11435428]
- SREBF2 (Sterol regulatory element-binding protein 2) induces transcription of ACSS2 [ARACNe-GTEx, ENCODE-proximal, ReMap, TFactS, DoRothEA confidence C; PMID 11435428]
- Small molecules without a cited paper, each acts on ACSS2: 148124, 36314, 60750 [CancerDrugsDB]
- Phosphorylation at Ser659 by PRKAA1 [PhosphoSite, SIGNOR, Sparser; PMID 28820290]; PRKAG2 [SIGNOR; PMID 28820290]; PRKAG1 [SIGNOR; PMID 28820290]; PRKAG3 [SIGNOR; PMID 28820290]; PRKAB1 [SIGNOR; PMID 28820290]; PRKAB2 [SIGNOR; PMID 28820290]; PRKAA2 [SIGNOR; PMID 28820290]
- Binding partners, no direction known: UPF1 [HPRD, SPIKE; PMID 15231747, 17145710]

Intercellular roles and location: intracellular, receptor, transmembrane